# ST3GAL1, ST3 beta-galactoside alpha-2,3-sialyltransferase 1 (Macaca mulatta)

Lipid-related gene in the LIPID MAPS Proteome Database (LMP014909). Gene ID 698004. UniProt F7E917.

Alternate names: CMP-N-acetylneuraminate-beta-galactosamide-alpha-2,3-sialyltransferase 1;
Map Location: chromosome:8
KEGG pathways: Glycosaminoglycan biosynthesis - keratan sulfate; Glycosphingolipid biosynthesis - ganglio series; Glycosphingolipid biosynthesis - globo series; Metabolic pathways; Mucin type O-Glycan biosynthesis
GO function: beta-galactoside (CMP) alpha-2,3-sialyltransferase activity (IEA)
GO process: protein glycosylation (IEA); protein phosphorylation (IEA)
GO component: extracellular vesicular exosome (IEA); integral component of Golgi membrane (IEA)
Domains: Glycosyl transferase, family 29; Sialyltransferase